Cocaine
Mesocricetus auratus, Comparative Toxicogenomics Database, MeSH D003042

Cocaine affects the expression of protein:
- GAD2 (PMID 15722053)
